A mathematical model (Homo sapiens)

Compartments: cell (size 1) GO:0005623

Species
- Mdm2: initial 5; Ensembl ENSG00000135679; UniProt Q00987 MDM2
- p53: initial 5; UniProt P04637 TP53; Ensembl ENSG00000141510
- Mdm2_p53: initial 95; UniProt Q00987 MDM2; UniProt P04637 TP53
- Mdm2_mRNA: initial 0; CHEBI:33699; KEGG C00046
- ARF: initial 0; Ensembl ENSG00000147889; UniProt Q8N726 CDKN2A
- ARF_Mdm2: initial 0; UniProt Q00987 MDM2; UniProt Q8N726 CDKN2A
- damDNA: initial 0; CHEBI:16991; GO:0006974
- Sink: initial 1; fixed
- Source: initial 1; fixed
- p53deg: initial 0; GO:0043161
- p53syn: initial 0; GO:0006412
- mdm2deg: initial 0; GO:0043161
- mdm2syn: initial 0; GO:0006412
- Mdm2mRNAdeg: initial 0; GO:0006402
- Mdm2mRNAsyn: initial 0; GO:0003700
- totdamDNA: initial 0
- totp53: initial 0
- totMdm2: initial 0

Reactions
1. Mdm2Synthesis: Mdm2_mRNA => Mdm2_mRNA + Mdm2 + mdm2syn
   rate = ksynMdm2 * Mdm2_mRNA
   GO:0006412
2. Mdm2mRNASynthesis: p53 => p53 + Mdm2_mRNA + Mdm2mRNAsyn
   rate = ksynMdm2mRNA * p53
   GO:0003700
3. Mdm2mRNADegradation: Mdm2_mRNA => Sink + Mdm2mRNAdeg
   rate = kdegMdm2mRNA * Mdm2_mRNA
   GO:0006402
4. Mdm2Degradation: Mdm2 => Sink + mdm2deg
   rate = kdegMdm2 * Mdm2 * kproteff
   GO:0043161
5. p53Synthesis: Source => p53 + p53syn
   rate = ksynp53 * Source
   GO:0006412
6. p53Degradation: Mdm2_p53 => Mdm2 + p53deg
   rate = kdegp53 * Mdm2_p53 * kproteff
   GO:0043161
7. P53_Mdm2Binding: p53 + Mdm2 => Mdm2_p53
   rate = kbinMdm2p53 * p53 * Mdm2
   GO:0002039
8. P53_Mdm2Release: Mdm2_p53 => p53 + Mdm2
   rate = krelMdm2p53 * Mdm2_p53
   GO:0043624
9. DNAdamage: (nothing) => damDNA + totdamDNA
   rate = kdam * IR
   GO:0006974
10. DNArepair: damDNA => Sink
   rate = krepair * damDNA
   GO:0006281
11. ARFactivation: damDNA => damDNA + ARF
   rate = kactARF * damDNA
   GO:0030330
12. ARF_Mdm2Binding: ARF + Mdm2 => ARF_Mdm2
   rate = kbinARFMdm2 * ARF * Mdm2
   GO:0005515
13. ARF_Mdm2Degradation: ARF_Mdm2 => ARF + mdm2deg
   rate = kdegARFMdm2 * ARF_Mdm2 * kproteff
   GO:0043161
14. ARFDegradation: ARF => Sink
   rate = kdegARF * ARF * kproteff
   GO:0043161

Rules and equations
- totp53 = p53 + Mdm2_p53
- totMdm2 = Mdm2 + Mdm2_p53 + ARF_Mdm2

Parameters
IR = 0 dGy; ksynMdm2 = 0.000495 psec; kdegMdm2 = 0.000433 psec; ksynp53 = 0.078 psec; kdegp53 = 0.000825 psec; kbinMdm2p53 = 0.001155 pmolepsec; krelMdm2p53 = 1.155e-05 psec; ksynMdm2mRNA = 0.0001 psec; kdegMdm2mRNA = 0.0001 psec; kbinARFMdm2 = 0.01 pmolepsec; kdegARFMdm2 = 0.001 psec; kdegARF = 0.0001 psec
kactARF = 3.3e-05 psec; kdam = 0.08 molepsecpdGy; krepair = 2e-05 psec; kproteff = 1

Events
- stressCell: when time >= 3600, set IR = 25
- stopStress: when time >= 3660, set IR = 0

This is Proctor2008 - p53/Mdm2 circuit - p53 stablisation by p14ARF (BioModels BIOMD0000000189).

Organism: Homo sapiens
Publication: PMID 18706112
Annotated as: GO:0030330, KEGG hsa04115, Reactome REACT_85.1

Proctor2008 - p53/Mdm2 circuit - p53 stabilisation by p14ARF
This model is described in the article:
Explaining oscillations and variability in the p53-Mdm2 system.
Proctor CJ, Gray DA.
BMC Syst Biol 2008; 2: 75
Abstract:
BACKGROUND: In individual living cells p53 has been found to be expressed in a series of discrete pulses after DNA damage. Its negative regulator Mdm2 also demonstrates oscillatory behaviour. Attempts have been made recently to explain this behaviour by mathematical models but these have not addressed explicit molecular mechanisms. We describe two stochastic mechanistic models of the p53/Mdm2 circuit and show that sustained oscillations result directly from the key biological features, without assuming complicated mathematical functions or requiring more than one feedback loop. Each model examines a different mechanism for providing a negative feedback loop which results in p53 activation after DNA damage. The first model (ARF model) looks at the mechanism of p14ARF which sequesters Mdm2 and leads to stabilisation of p53. The second model (ATM model) examines the mechanism of ATM activation which leads to phosphorylation of both p53 and Mdm2 and increased degradation of Mdm2, which again results in p53 stabilisation. The models can readily be modified as further information becomes available, and linked to other models of cellular ageing. RESULTS: The ARF model is robust to changes in its parameters and predicts undamped oscillations after DNA damage so long as the signal persists. It also predicts that if there is a gradual accumulation of DNA damage, such as may occur in ageing, oscillations break out once a threshold level of damage is acquired. The ATM model requires an additional step for p53 synthesis for sustained oscillations to develop. The ATM model shows much more variability in the oscillatory behaviour and this variability is observed over a wide range of parameter values. This may account for the large variability seen in the experimental data which so far has examined ARF negative cells. CONCLUSION: The models predict more regular oscillations if ARF is present and suggest the need for further experiments in ARF positive cells to test these predictions. Our work illustrates the importance of systems biology approaches to understanding the complex role of p53 in both ageing and cancer.